Organisms with evidence: Pseudomonas aeruginosa, Escherichia coli str. K-12 substr. MG1655, Methanococcus aeolicus, Saccharomyces cerevisiae, Thermococcus litoralis DSM 5473
Source: MetaCyc

Reactions in order:
1. L-valine + 2-oxoglutarate <=> L-glutamate + 3-methyl-2-oxobutanoate (EC 2.6.1.42)
   enzyme: L-valine:2-oxoglutarate aminotransferase [Pseudomonas aeruginosa], encoded by ilvE (PA5013); cofactors: pyridoxal 5'-phosphate
   enzyme: branched chain amino acid transaminase, gene not recorded; inhibited by 3-methyl-2-oxobutanoate, (S)-3-methyl-2-oxopentanoate, 4-methyl-2-oxopentanoate
   enzyme: valine transaminase [Escherichia coli], encoded by ilvE (b3770); cofactors: pyridoxal 5'-phosphate; located in cytosol
   enzyme: L-valine:2-oxoglutarate aminotransferase [Methanococcus aeolicus], encoded by ilvE (A6UWA0)
   enzyme: L-valine:2-oxoglutarate aminotransferase [Saccharomyces cerevisiae], encoded by BAT1 (YHR208W)
2. 3-methyl-2-oxobutanoate + coenzyme A + 2 oxidized ferredoxin [iron-sulfur] cluster <=> isobutanoyl-CoA + CO2 + 2 reduced ferredoxin [iron-sulfur] cluster + H+ (EC 1.2.7.7)
   enzyme: ketoisovalerate oxidoreductase [Thermococcus litoralis DSM 5473], encoded by porG (OCC_07501); cofactors: thiamine diphosphate
3. isobutanoyl-CoA + H2O => isobutanoate + coenzyme A + H+
   no enzyme is linked to this step in the database

Genes (3): ilvE, BAT1, porG

This is the pathway L-valine degradation III (oxidative Stickland reaction)

Identifier: PWY-8183
Synonyms: L-valine fermentation
Pathway class: Stickland Fermentation (Oxidative Branch); L-valine Degradation
Expected taxonomic range: Bacteria; Archaea
